Organism: Exiguobacterium sp. (strain ATCC BAA-1283 / AT1b)

Sub-pathway: isopentenyl diphosphate from 1-deoxy-D-xylulose 5-phosphate
Step 1 of 6: 1-deoxy-D-xylulose 5-phosphate reductoisomerase, gene dxr (EAT1b_2948), UniProt C4L656, EC 1.1.1.267
  1-deoxy-D-xylulose 5-phosphate + NADPH + H(+) => 2-C-methyl-D-erythritol 4-phosphate + NADP(+) [RHEA:13717]
  Cofactors: Mg(2+), Mn(2+)
  Evidence for the pathway: by sequence model
Step 5 of 6: 4-hydroxy-3-methylbut-2-en-1-yl diphosphate synthase (flavodoxin), gene ispG (EAT1b_0571), UniProt C4L3K5, EC 1.17.7.3
  (2E)-4-hydroxy-3-methylbut-2-enyl diphosphate + oxidized [flavodoxin] + H2O + 2 H(+) = 2-C-methyl-D-erythritol 2,4-cyclic diphosphate + reduced [flavodoxin] [RHEA:43604]
  Cofactors: [4Fe-4S] cluster
  Evidence for the pathway: by sequence model
Step 6 of 6: 4-hydroxy-3-methylbut-2-enyl diphosphate reductase, gene ispH (EAT1b_0585), UniProt C4L3Z5, EC 1.17.7.4
  isopentenyl diphosphate + 2 oxidized [2Fe-2S]-[ferredoxin] + H2O = (2E)-4-hydroxy-3-methylbut-2-enyl diphosphate + 2 reduced [2Fe-2S]-[ferredoxin] + 2 H(+) [RHEA:24488]
  dimethylallyl diphosphate + 2 oxidized [2Fe-2S]-[ferredoxin] + H2O = (2E)-4-hydroxy-3-methylbut-2-enyl diphosphate + 2 reduced [2Fe-2S]-[ferredoxin] + 2 H(+) [RHEA:24825]
  Cofactors: [4Fe-4S] cluster
  Evidence for the pathway: by sequence model

Pathway: isopentenyl diphosphate biosynthesis via DXP pathway (isoprenoid biosynthesis) in Exiguobacterium sp. (strain ATCC BAA-1283 / AT1b).
